Pathway: tricarboxylic acid cycle
Organism: Paraburkholderia phytofirmans (strain DSM 17436 / LMG 22146 / PsJN) (Burkholderia phytofirmans)

Class: Carbohydrate metabolism

Sub-pathway: succinate from succinyl-CoA (ligase route)
Step 1 of 1: Succinate--CoA ligase [ADP-forming] subunit beta, gene sucC (Bphyt_3292), UniProt B2SYE8, EC 6.2.1.5
  succinyl-CoA + ADP + phosphate => succinate + ATP + CoA [RHEA:17661]
  succinyl-CoA + GDP + phosphate => GTP + succinate + CoA [RHEA:22120]
  Cofactors: Mg(2+)
  Evidence for the pathway: by sequence model
